Lipoprotein biosynthesis (N-acyl transfer) in Rickettsia typhi (strain ATCC VR-144 / Wilmington)

Class: Protein modification

Member: Apolipoprotein N-acyltransferase, gene lnt (RT0354), UniProt Q68X09, EC 2.3.1.269
  N-terminal S-1,2-diacyl-sn-glyceryl-L-cysteinyl-[lipoprotein] + a glycerophospholipid = N-acyl-S-1,2-diacyl-sn-glyceryl-L-cysteinyl-[lipoprotein] + a 2-acyl-sn-glycero-3-phospholipid + H(+) [RHEA:48228]
  Location: Cell inner membrane; Multi-pass membrane protein
  Function: Catalyzes the phospholipid dependent N-acylation of the N-terminal cysteine of apolipoprotein, the last step in lipoprotein maturation.
  Evidence for the pathway: by sequence model
